Type: protein
Organism: Homo sapiens

Curated causal relations that act on it:
- ATG16L1 (Autophagy-related protein 16-1) up-regulates [this protein] by binding.
  Evidence (PMID 20639872; Homo sapiens): Clathrin heavy-chain interacts with atg16l1, and is involved in the formation of atg16l1-positive early autophagosome precursors
- PICALM (Phosphatidylinositol-binding clathrin assembly protein) up-regulates [this protein] by binding.
  Evidence (PMID 16491119; Homo sapiens, leukemia cell, lymphoma cell): Calm interacts with the clathrin heavy chain through its c-terminal third and with phophoinositides through its ap180 n-terminal homology (anth) domain, promoting assembly of clathrin triskelia into clathrin cagesin vitro

Regulated entity: CLTCL1
Identifier: P53675
Protein name: Clathrin heavy chain 2